Hypothetical model illustrating multiple actions of NCT-58 on cancer stem-like properties, HER2 signaling, and trastuzumab resistance in HER2-positive breast cancer
The C-terminal HSP90 inhibitor NCT-58 kills trastuzumab-resistant breast cancer stem-like cells. Soeun Park, et al. Cell Death Discov. 2021;7:354. PMC8590693, F7

i NCT-58 targets the C-terminal domain of HSP90 independent of the HSR and effectively induces apoptosis via the activation of cleaved caspase-3/7. ii NCT-58 downregulates the expression and phosphorylation of HER2, HER3, and EGFR as well as suppresses truncated p95HER2 accumulation and Akt activation, concomitant with downregulation of the Ras/Raf/Mek/Erk signaling pathway. iii NCT-58 kills not only proliferating tumor cells, but also eliminates BCSC-like cells. The latter responses are accompanied by the reduction of stem/progenitor markers CD44/ALDH1 and expression of the pluripotent transcription factors Nanog/Oct4/Sox2 as well as downregulation of HSF-1/HSF70/HSP90. [Heat shock response, HSR; Heat shock factor-1, HSF-1, Heat shock element, HSE].

Candidate Homo sapiens genes, from OCR of the figure and alias matching: HSF1, CD44, NANOG
